6beta,19-Epoxy-17beta-hydroxyandrost-4-en-3-one
KEGG compound C15072

Properties:
  Formula: C19H26O3
  Exact mass: 302.1882
  Mol weight: 302.41

Cross-references:
  PubChem: 17396069
  NIKKAJI: J2.792.310K
